MNXR172330: acryloyl-CoA reductase (NADH)

Reaction: acryloyl-CoA + Ferrocenium hexafluorophosphate = propanoyl-CoA + Ferricenium hexafluorophosphate
Not balanced or not checked.
Compounds:
- acryloyl-CoA (MNXM1364005; chebi:57367), C24H34N7O17P3S, charge -4, SMILES C=CC(=O)SCCNC(=O)CCNC(=O)[C@H](O)C(C)(C)COP(=O)([O-])OP(=O)([O-])OC[C@H]1O[C@@H](N2C=NC3=C2N=CN=C3N)[C@H](O)[C@@H]1OP(=O)([O-])[O-]
- Ferrocenium hexafluorophosphate (MNXM162428; sabiorkM:20754)
- propanoyl-CoA (MNXM1364266; chebi:57392), C24H36N7O17P3S, charge -4, SMILES CCC(=O)SCCNC(=O)CCNC(=O)[C@H](O)C(C)(C)COP(=O)([O-])OP(=O)([O-])OC[C@H]1O[C@@H](N2C=NC3=C2N=CN=C3N)[C@H](O)[C@@H]1OP(=O)([O-])[O-]
- Ferricenium hexafluorophosphate (MNXM162427; sabiorkM:20753), C10H10Fe, charge 1, SMILES C1=C[CH-]C=C1.C1=C[CH-]C=C1.[Fe+3]
EC numbers: 1.3.1.95 (acryloyl-CoA reductase (NADH))

The same reaction in each source database:
- SABIO-RK 14469: Propanoyl-CoA + Ferricenium hexafluorophosphate = Acryloyl-CoA + Ferrocenium hexafluorophosphate
